Sorbitol
Drosophila melanogaster, Comparative Toxicogenomics Database, MeSH D013012

Interactions in context:
- Sorbitol results in increased phosphorylation of and results in increased activity of BSK protein (PMID 16451733)
- epalrestat inhibits the reaction [SODH2 gene mutant form results in increased abundance of Sorbitol] (PMID 32367058)
- ranirestat inhibits the reaction [SODH2 gene mutant form results in increased abundance of Sorbitol] (PMID 32367058)
- SODH2 gene mutant form results in increased abundance of Sorbitol (PMID 32367058)
